Dmc1: innate immunity interactions
Curated in InnateDB. Organism: Mus musculus.

- Dmc1 interacts with Cbx5 (physical association; Dmc1 dna). chromatin immunoprecipitation assay, fibroblast, embryonic fibroblast cell line, PMID 21085687
- Dmc1 interacts with L3mbtl1 (physical association; Dmc1 dna). chromatin immunoprecipitation assay, fibroblast, embryonic fibroblast cell line, PMID 21085687
- Dmc1 interacts with L3mbtl2 (physical association; Dmc1 dna). chromatin immunoprecipitation assay, fibroblast, embryonic fibroblast cell line, PMID 21085687
- Dmc1 interacts with Setdb1 (physical association; Dmc1 dna). chromatin immunoprecipitation assay, fibroblast, embryonic fibroblast cell line, PMID 21085687
- Dmc1 interacts with Sp3 (physical association; Dmc1 dna). chromatin immunoprecipitation assay, fibroblast, embryonic fibroblast cell line, PMID 21085687